jacobine
Homo sapiens, Comparative Toxicogenomics Database, MeSH C013581

Jacobine analog results in increased expression of protein:
- H2AX (PMID 31154085)

Jacobine results in increased expression of protein:
- H2AX (PMID 31154085)

Effects on cell and tissue processes:
- jacobine results in decreased cellular metabolic process, in Liver, Cell Line (PMID 31154085)
